A KEGG ortholog group

[Functional classification]
- KEGG Orthology (KO) > Brite Hierarchies > Protein families: metabolism > Peptidases and inhibitors
- Peptidases and inhibitors > Metallo peptidases > Family M14: carboxypeptidase A family

Name of this ortholog: extracellular matrix protein 14
KEGG ortholog K08783
Symbol: ECM14
EC: 3.4.17.-

[Genes in model organisms]
- Saccharomyces cerevisiae (budding yeast): ECM14
- Schizosaccharomyces pombe (fission yeast): ecm14

[Cross-references]
- GO: 0004181
